Regulon: NagR regulon
Organism: Bacillus subtilis subsp. subtilis str. 168
Source: RegPrecise 3
Regulator type: Transcription factor
Regulation mode: repressor
Size: 4 genes in 2 operons
Method: comparative genomics reconstruction; positions are relative to the first gene's start codon
Biological process: N-acetylglucosamine utilization
Effector: N-acetylglucosamine-6-phosphate
Regulator family: GntR/Others
Regulator locus tag: BSU35030
Regulog: NagR - Bacillales

Regulated operons:
Operon nagA-nagB-nagR
  Site: CAGCTGGTCTAGATCACTAG at -72 (score 5.6)
  nagA (BSU35010): N-acetylglucosamine-6-phosphate deacetylase (EC 3.5.1.25)
  nagB (BSU35020): Glucosamine-6-phosphate deaminase (EC 3.5.99.6)
  nagR (BSU35030): Transcriptional regulator of N-acetylglucosamine utilization, GntR
Operon nagP
  Site: AAATTGGTATAGATCACTAG at -68 (score 5.8)
  nagP (BSU07700): PTS system, N-acetylglucosamine-specific IIB component (EC 2.7.1.69) / PTS system, N-acetylglucosamine-specific IIC component (EC 2.7.1.69)
